Isoniazid: biotransformation pathway (enviPath, EAWAG-BBD)

Isoniazid (isonicotinic acid hydrazide, INH) is a first-line antitubercular drug. A catalase-peroxidase (KatGII) in M. tuberculosis oxidizes INH, generating radical intermediates. These form NAD adducts that inhibit the inhA gene product, an enzyme critical for chain elongation in mycolic acid biosynthesis, which disrupts cell wall formation. Other adducts inhibit dihydrofolate reductase, which is critical for nucleotide biosynthesis ([http://www.ncbi.nlm.nih.gov/pubmed/16648861|Argyrou et al., 2006]). Nitric oxide is also generated and confers antimycobaterial activity as well ([http://www.ncbi.nlm.nih.gov/pubmed/15273113|Timmins, 2004]). Biodegradation of isoniazid occurs in three principle branches: acetylation, hydrolysis, and deamination. Simple acetylation occurs in Pseudomonas aeruginosa, Mycobacterium smegmatis, and Mycobacterium tuberculosis ([http://www.ncbi.nlm.nih.gov/pubmed/15447630|Westwood et al., 2005]). Subsequent hydrolysis by amidase has been demonstrated in rabbits ([http://www.ncbi.nlm.nih.gov/pubmed/10215642|Sarich et al., 1999]), but not yet in microbes. Hydrazinolysis into isonicotinate and hydrazine is carried out by Pseudomonas, Bacillus sp., and Sarcina sp. Deamination occurs in Mycobacterium bovis BCG via a catalase-peroxidase (KatG1). Both hydrazinolysis and deamination liberate isonicotinate. Hydrazine or ammonia ([http://www.ncbi.nlm.nih.gov/pubmed/16563633|Kang et al., 2005]) are the respective coproducts. Hydrazine can be anaerobically degraded to dinitrogen gas in anammoxosome-containing bacteria such as Candidata brocadia anammoxidans ([http://www.ncbi.nlm.nih.gov/pubmed/15098544|van Niftrik et al., 2004;] [http://www.ncbi.nlm.nih.gov/pubmed/11404106|Jetten et al., 2001]). Isonicotinate itself is hydroxylated by Mycobacterium INA1 or Achromobacter sp. to form citrazinate ([http://www.ncbi.nlm.nih.gov/pubmed/9682480|Schrader et al., 1998]). Several branches may then occur. Sarcina sp. carries out a hydrolysis pathway going to aconitamide, whereby deamination leads into common intermediary metabolism (RC Gupta and OP Shukla (1979) J. Biosci. (India), 1: 223-234.). Alternatively, succinic acid semialdehyde can form via ring cleavage of citrazinate by Achromobacter D ([http://www.ncbi.nlm.nih.gov/pubmed/8840783|Kaiser et al., 1996]). Another branch by the same species, as well as Achromobacter 4C1, cleaves the citrazinate ring into maleamate. Pseudomonas and Arthrobacter oxydans indirectly form maleamate from citrazinate via hydroxylation to trihydroxyisonicotinate, decarboxylation to 2,3,6-trihydroxypyridine, and finally ring cleavage ([http://www.ncbi.nlm.nih.gov/pubmed/8840783|Kaiser et al., 1996]). Peroxidation occurs via the catalase-peroxidase enzymes found in Mycobacterium sp. ([http://www.ncbi.nlm.nih.gov/pubmed/15231844|Pierattelli et al., 2004]). The radical intermediates can form at least six different NAD and NADP adducts that are not depicted in this pathway, or may stabilize into isonicotinamide or isonicotinate ([http://www.ncbi.nlm.nih.gov/pubmed/16648861|Argyrou et al., 2006]). There is some uncertainty regarding the catalase peroxidase enzymes, KatGI and KatGII; it is not currently agreed whether they are two subunits of one enzyme, or two separate enzymes ([http://www.ncbi.nlm.nih.gov/pubmed/9371430|Menendez et al., 1997]). The position of the KatG genes on the bacterial genome makes them amenable to mutation, resulting in various structure homologies. This also contributes to isoniazid resistance.